MicroRNAs (miRNAs) related to the epigenetic control of genes involved in demyelination, epithelial–mesenchymal transition (EMT), inflammation, pain, and loss of sensation were differentially expressed in leprosy patient (LP)
miRNome Expression Analysis Reveals New Players on Leprosy Immune Physiopathology. Claudio Guedes Salgado, et al. Front Immunol. 2018;9:463. PMC5854644, F9

MicroRNAs (miRNAs) related to the epigenetic control of genes involved in demyelination, epithelial–mesenchymal transition (EMT), inflammation, pain, and loss of sensation were differentially expressed in leprosy patient (LP). Different pathways, including canonical and non-canonical pathways of TGF-β, may drive cell toward EMT, with a Schwann cell (SC) undifferentiated phenotype consisting of the absence of p75ntr, in gray, SOX10, with upregulated miRNAs in lepromatous (LL) and blockade by the SOX9 pathway, and the presence of CD44, which had downregulated miRNAs in LL. RHOA miRNAs were downregulated in LL, stimulating ROCK1 to drive EMT, inflammation and pain, which was controlled by upregulated miRNAs in all LP. AQP1, the only gene with upregulated miRNAs in blood in LP and downregulation in lesional skin, is one of the genes responsible for osmotic regulation. In lesions, downregulated miRNA for AQP1 indicated that AQP1 might not be expressed in the nerve, which was consistent with the upregulation of miRNAs for the MEF2C AQP1 transcription factor, possibly resulting in depolarization and calcium influx stimulating SIGMAR1, which also had downregulated miRNAs. The low expression level of SIGMAR1 may result in loss of sensation, but its overexpression may result in pain. Depolarization may stimulate RHOA to maintain a cycle of demyelination, inflammation, loss of sensation, and pain.

Candidate Homo sapiens genes, from OCR of the figure and alias matching: CD44, TGFB1, SNAI2, CDH1, TGFB2, SMAD2, SMAD3, HOXB7, SOX10, TGFBR1, ERBIN, RAF1, MAPK14, SOX9, AKT1, RAC1, KRAS, CDC42, ROCK1, RHOA, ZEB2, ZEB1, JUN, ATP1A1, MEF2C, AQP1, ERBB2, SIGMAR1, TRPV1, HOXB5, HOXB8, HOXC8
